Organism: Homo sapiens
Source: UniProt tissue, tissue

Members (4):
- CHRDL2, FAM50A, SH3GL2, TPR

Category: Fetal cerebellum